SSH3
Organism: Homo sapiens
Identifier: Q8TE77
Protein name: Protein phosphatase Slingshot homolog 3

Regulation collected from pathway and interaction resources:
ATM (Serine-protein kinase ATM) acts on SSH3 [SPIKE; PMID 17525332]
LIMK1 (LIM domain kinase 1) acts on SSH3 [HPRD, PhosphoPoint; PMID 15660133]
Signalling regulators without a cited paper, each acts on SSH3: AURKB [HPRD, PhosphoSite, iPTMnet, phosphoELM]
Phosphorylation at Ser37 by AURKB [HPRD, PhosphoSite, phosphoELM]

Intercellular roles and location: intracellular